Glycogen biosynthesis in Burkholderia pseudomallei (strain 1710b)

Class: Glycan biosynthesis

Member: 1,4-alpha-glucan branching enzyme GlgB, gene glgB (BURPS1710b_1737), UniProt Q3JTG5, EC 2.4.1.18
  Transfers a segment of a (1->4)-alpha-D-glucan chain to a primary hydroxy group in a similar glucan chain.
  Function: Catalyzes the formation of the alpha-1,6-glucosidic linkages in glycogen by scission of a 1,4-alpha-linked oligosaccharide from growing alpha-1,4-glucan chains and the subsequent attachment of the oligosaccharide to the alpha-1,6 position.
  Evidence for the pathway: by sequence model
